Lactotransferrin (gene LTF, UniProt K9IMD0, HMDBP13735); also called Lactoferrin, Draculin, Draculin-1

Organism: Desmodus rotundus
EC: 3.4.21.-
Specific function: Transferrins are iron binding transport proteins which can bind two Fe(3+) ions in association with the binding of an anion, usually bicarbonate.Major iron-binding and multifunctional protein found in exocrine fluids such as breast milk and mucosal secretions. Has antimicrobial activity. Antimicrobial properties may include bacteriostasis, which is related to its ability to sequester free iron and thus inhibit microbial growth, as well as direct bactericidal properties leading to the release of lipopolysaccharides from the bacterial outer membrane. May have anabolic, differentiating and anti-apoptotic effects on osteoblasts and may also inhibit osteoclastogenesis, possibly playing a role in the regulation of bone growth. May interfere with the lipopolysaccharide (LPS)-stimulated TLR4 signaling.The lactotransferrin transferrin-like domain 1 functions as a serine protease of the peptidase S60 family that cuts arginine rich regions. This function contributes to the antimicrobial activity. Shows a preferential cleavage at -Arg-Ser-Arg-Arg-|- and -Arg-Arg-Ser-Arg-|-, and of Z-Phe-Arg-|-aminomethylcoumarin sites.Acts as an anticoagulant of the blood coagulation cascade of the bat's prey by inhibiting coagulation factor IX and activated coagulation factor X.
Domains: Transferrin (PF00405)

Associated metabolites
Lipopolysaccharide

Gene Ontology
Biological process: defense response to bacterium; ion transport; negative regulation of blood coagulation; iron ion homeostasis; ossification
Cellular component: extracellular space
Molecular function: metal ion binding; serine-type peptidase activity; toxin activity

References
PMID 23411029, PMID 23748026, PMID 7740503, PMID 9795244